HutC - Ralstonia
Ralstonia, RegPrecise 3

Biological process: Histidine utilization
Effector: cis-Urocanic acid
Regulator family: GntR/Others
Regulator type: Transcription factor
Genomes: Cupriavidus taiwanensis (13 genes); Ralstonia eutropha JMP134 (15 genes); Ralstonia metallidurans CH34 (14 genes); Ralstonia solanacearum GMI1000 (5 genes); Ralstonia eutropha H16 (12 genes); Ralstonia pickettii 12J (7 genes)
Most common sites: TAAGCTGTATAGACAGGAAC, ATGCTTGTATATACAACACT, GATCCTGTCTATACAGCAAC, TGACTTGTATATACAGGCAT, GCACTTGTATATACAGGAAT, ACTCCTGTCTATACAGCAAC

Regulated gene orthologs, most conserved first:
- hutH (Histidine ammonia-lyase (EC 4.3.1.3)): 6 of 6 genomes (RALTA_A2492, Reut_B5637, Rmet_2855, RSc2646, H16_A3018, Rpic_2880)
- hutU (Urocanate hydratase (EC 4.2.1.49)): 6 of 6 genomes (RALTA_A2491, Reut_B5636, Rmet_2854, RSc2647, H16_A0695, Rpic_2881)
- hutI (Imidazolonepropionase (EC 3.5.2.7)): 6 of 6 genomes (RALTA_A2489, Reut_A2713, Rmet_2852, RSc2644, H16_A3015, Rpic_2878)
- hutC (Histidine utilization repressor, GntR family): 6 of 6 genomes (RALTA_A2493, Reut_A2717, Rmet_2856, RSc2648, H16_A3019, Rpic_2882)
- hutD (Conserved hypothetical protein related to histidine degradation): 4 of 6 genomes (RALTA_A2490, Reut_A2714, Rmet_2853, H16_A3016)
- hutF (Formiminoglutamic iminohydrolase (EC 3.5.3.13)): 4 of 6 genomes (RALTA_A2488, Reut_A2712, Rmet_2851, H16_A3014)
- hutG (N-formylglutamate deformylase (EC 3.5.1.68)): 4 of 6 genomes (RALTA_A2487, Reut_A2711, Rmet_2850, H16_A3013)
- hisX (Putative histidine ABC transporter, substrate binding protein): 4 of 6 genomes (RALTA_A2496, Reut_A2720, Rmet_2859, H16_A3022)
- hisY (Putative histidine ABC transporter, permease protein): 4 of 6 genomes (RALTA_A2495, Reut_A2719, Rmet_2858, H16_A3021)
- hisZ (Putative histidine ABC transporter, ATPase protein): 4 of 6 genomes (RALTA_A2494, Reut_A2718, Rmet_2857, H16_A3020)
- COG2814 (AraJ) (Putative histidine permease, major facilitator superfamily): 4 of 6 genomes (RALTA_A0653, Reut_A0897, H16_A0694, Rpic_0835)
- hutG2 (Formiminoglutamase (EC 3.5.3.8)): 4 of 6 genomes (RALTA_A0652, Rmet_5045, RS04571, Rpic_2879)
- hisT (Histidine transport protein (permease)): 3 of 6 genomes (Reut_B5638, Rmet_5046, Rpic_0834)
